Pathway figure: Global MicroRNA Expression Profiling of Mouse Livers following Ischemia-Reperfusion Injury at Different Stages
Paper: Global MicroRNA Expression Profiling of Mouse Livers following Ischemia-Reperfusion Injury at Different Stages. Weisheng Zheng, et al. PLoS One. 2016;11(2):e0148677. PMC4747576, F6
Automatic matches of the figure's words to Homo sapiens gene names (unchecked): LBP, CD14, TIRAP, SIGIRR, TOLLIP, TICAM2, TRAF4, TAB2, JUN, ELK1

Caption: Two microRNAs miR-125p and miR-501-3p are down-regulated in IR injury when compared to the sham control. Consequently, their target genes Myd88, A20, and c-Fos are up-regulated and activate the Toll-like receptor pathway.
